A drug

## Properties
- Component: Amlodipine besilate, (Atorvastatin calcium hydrate | Atorvastatin calcium | Atorvastatin calcium propylene glycol solvate)

## Efficacy
- Antihyperlipidemic, Antihypertensive

## Diseases
- Hypertension
- Coronary artery disease
- Chronic stable angina
- Hyperlipidemia

## Metabolism
- Enzyme: CYP3A4

## Class
- Hypolipidemic agent
- DG01946  Hypolipidemic agent
- Metabolizing enzyme substrate
- DG01633  CYP3A/CYP3A4 substrate
- DG02913  CYP3A4 substrate

The drug described above: Amlodipine besilate and atorvastatin calcium
KEGG drug D08488
Also called: Caduet (TN)

## Products
- AMLODIPINE AND ATORVASTATIN (Alembic Pharmaceuticals Limited), AMLODIPINE AND ATORVASTATIN (Alembic Pharmaceuticals), AMLODIPINE AND ATORVASTATIN (Apotex Corp.), AMLODIPINE AND ATORVASTATIN (Bryant Ranch Prepack), AMLODIPINE AND ATORVASTATIN (Bryant Ranch Prepack), AMLODIPINE AND ATORVASTATIN (Bryant Ranch Prepack), AMLODIPINE AND ATORVASTATIN (Bryant Ranch Prepack), AMLODIPINE AND ATORVASTATIN (Bryant Ranch Prepack), AMLODIPINE AND ATORVASTATIN (Bryant Ranch Prepack), AMLODIPINE AND ATORVASTATIN (Mylan Pharmaceuticals), AMLODIPINE AND ATORVASTATIN (Prasco Laboratories), AMLODIPINE BESYLATE AND ATORVASTATIN CALCIUM (Dr. Reddy's Laboratories)

## Classification
- Anatomical Therapeutic Chemical (ATC) classification > C CARDIOVASCULAR SYSTEM > C10 LIPID MODIFYING AGENTS > C10B LIPID MODIFYING AGENTS, COMBINATIONS > C10BX Lipid modifying agents in combination with other drugs > C10BX03 Atorvastatin and amlodipine
- USP drug classification > Cardiovascular Agents > Cardiovascular Agents, Combinations > Amlodipine Besylate/ Atorvastatin Calcium
- Therapeutic category of drugs in Japan > 2  Agents affecting individual organs > 21  Cardiovascular agents > 219  Miscellaneous > 2190  Miscellaneous
- Drug groups > Hypolipidemic agent > DG01946  Hypolipidemic agent
- Drug groups > Metabolizing enzyme substrate > DG01633  CYP3A/CYP3A4 substrate > DG02913  CYP3A4 substrate
- Drug classes > Cardiovascular agent > DG01946  Hypolipidemic agent
- Drug metabolizing enzymes and transporters [br08309.html] > Drug metabolizing enzymes

## Comment
- Therapeutic category: 2190
- ATC code: C10BX03
- Product: D08488<JP/US>

## Cross-references
- PubChem: 96025174
